Organism: Homo sapiens
Source: GO Intercell, mainclass

Members (2702):
- 2, A0A0B4J1T7, A0A1B0GVM2, A8MWL6, AAK1, ABAT, ABCA13, ABCA7, ABCB11, ABCB4, ABCC2, ABCC8, ABHD17A, ABHD17B, ABHD17C, ABHD6, ABI1, ABI2, ABI3, ABL1, ABLIM1, ABLIM3, ABR, ABTB3, ACAN, ACE, ACE2, ACHE, ACP1, ACP4, ACTB, ACTBL2, ACTC1, ACTG1, ACTL8, ACTN1, ACTN2, ACTN3, ACTN4, ACTR2, ACTR3, ACVRL1, ADA, ADAM10, ADAM11, ADAM15, ADAM17, ADAM22, ADAM23, ADAM9
- ADARB1, ADCY1, ADCY8, ADCYAP1R1, ADD1, ADD2, ADD3, ADGRA1, ADGRB1, ADGRB2, ADGRB3, ADGRE5, ADGRF1, ADGRL1, ADGRL2, ADGRL3, ADIPOQ, ADNP, ADORA1, ADORA2A, ADORA2B, ADORA3, ADRA1A, ADRA2A, ADRB1, ADRB2, AFAP1, AFAP1L1, AFDN, AFG3L2, AGAP1, AGAP3, AGER, AGO2, AGRN, AGT, AHI1, AHNAK, AIF1L, AJAP1, AJM1, AJUBA, AKAP12, AKAP5, AKAP6, AKAP7, AKAP9, AKR1A1, AKT1, ALCAM
- ALDH1A1, ALDH5A1, ALKBH6, ALOX15B, ALS2, AMBRA1, AMIGO1, AMIGO2, AMIGO3, AMOT, AMOTL1, AMOTL2, AMPH, AMTN, ANAPC2, ANK1, ANK2, ANK3, ANKRD23, ANKRD28, ANKS1B, ANO1, ANO7, ANP32E, ANXA1, ANXA2, ANXA5, ANXA6, ANXA9, AOC1, AP1B1, AP1G1, AP1G2, AP1M1, AP1S1, AP2A1, AP2A2, AP2B1, AP2M1, AP2S1, AP3B2, AP3D1, AP3M1, AP3M2, AP3S1, AP3S2, APBA1, APBA2, APBA3, APBB1
- APBB1IP, APBB2, APC, APH1A, APLNR, APOA4, APOD, APOE, APOLD1, APP, APPL1, AQP3, AQP7, ARAP1, ARC, ARF1, ARF4, ARF6, ARFGAP1, ARFGEF2, ARHGAP12, ARHGAP17, ARHGAP21, ARHGAP22, ARHGAP24, ARHGAP26, ARHGAP28, ARHGAP31, ARHGAP32, ARHGAP33, ARHGAP39, ARHGAP4, ARHGAP44, ARHGAP6, ARHGDIA, ARHGEF15, ARHGEF18, ARHGEF2, ARHGEF5, ARHGEF6, ARHGEF7, ARHGEF9, ARL14EP, ARL2, ARL6IP5, ARL8A, ARL8B, ARMC5, ARPC1A, ARPC1B
- ARPC2, ARPC3, ARPC5, ARPC5L, ARR3, ARRB2, ARVCF, ASAP3, ASB17, ASH1L, ASIC1, ASIC2, ATAD1, ATAT1, ATCAY, ATF4, ATG16L1, ATG5, ATG9A, ATM, ATN1, ATP1A1, ATP1A2, ATP1A3, ATP1B1, ATP1B2, ATP23, ATP2A2, ATP2B1, ATP2B2, ATP2B3, ATP2B4, ATP6AP1, ATP6AP2, ATP6V0A1, ATP6V0A2, ATP6V0A4, ATP6V0C, ATP6V0D1, ATP6V0E2, ATP6V1A, ATP6V1B1, ATP6V1B2, ATP6V1C1, ATP6V1D, ATP6V1E1, ATP6V1F, ATP6V1G1, ATP6V1G2, ATP6V1G3
- ATP6V1H, ATP7A, ATP8A1, ATXN1, ATXN3, AURKA, AVIL, B2M, B4GALT1, BAALC, BACE1, BAIAP2, BAIAP2L1, BAIAP2L2, BAIAP3, BASP1, BBLN, BCAN, BCAR1, BCAR3, BCHE, BCL11A, BCL2, BCL2L1, BCR, BDNF, BEGAIN, BEST1, BGLAP, BHLHA15, BIN1, BIN2, BLOC1S6, BLTP1, BMP6, BMPR2, BNIP3, BORCS5, BRAF, BRINP1, BRSK1, BRSK2, BSG, BSN, BTBD8, BTBD9, C1QA, C1QB, C1QBP, C1QC
- C1QL1, C1QL2, C1QL3, C1QTNF5, C22orf39, C3, C4A, C4B, C5AR1, C9orf72, CA2, CA7, CABP1, CABP4, CACFD1, CACNA1A, CACNA1B, CACNA1C, CACNA1E, CACNA1G, CACNA1S, CACNA2D1, CACNA2D2, CACNA2D3, CACNB1, CACNB2, CACNB3, CACNB4, CACNG2, CACNG3, CACNG4, CACNG5, CACNG7, CACNG8, CAD, CADM1, CADM2, CADM3, CADM4, CADPS, CADPS2, CALB1, CALB2, CALCA, CALHM2, CALM1, CALM2, CALM3, CALML3, CALR
- CALY, CAMK1, CAMK2A, CAMK2B, CAMK2D, CAMK2G, CAMK2N1, CAMK2N2, CAMKV, CAMSAP3, CANX, CAP1, CAP2, CAPN1, CAPN2, CAPN5, CAPRIN1, CAPRIN2, CAPZA1, CAPZB, CARMIL3, CARTPT, CASK, CASKIN1, CASP3, CASR, CASS4, CAST, CAT, CAV1, CAV2, CAV3, CBARP, CBL, CBLB, CBLN1, CBLN2, CBLN3, CBLN4, CC2D1A, CCDC170, CCDC39, CCDC66, CCDC85A, CCDC85B, CCDC85C, CCDC88C, CCL2, CCM2, CCN3
- CCND1, CCR2, CD151, CD177, CD2, CD2AP, CD38, CD3E, CD44, CD46, CD53, CD59, CD81, CD9, CD99, CD99L2, CDC14B, CDC20, CDC42, CDC42BPA, CDC42BPB, CDC42EP1, CDC42EP4, CDC42SE1, CDCA3, CDH1, CDH10, CDH11, CDH12, CDH13, CDH15, CDH16, CDH17, CDH18, CDH19, CDH2, CDH20, CDH22, CDH23, CDH24, CDH26, CDH3, CDH4, CDH5, CDH6, CDH7, CDH8, CDH9, CDHR2, CDHR3
- CDHR5, CDK16, CDK4, CDK5, CDK5R1, CDK5R2, CDK5RAP2, CDKL5, CDSN, CEACAM1, CELF4, CELSR1, CELSR2, CELSR3, CEP112, CEP68, CEP89, CFL1, CGN, CGNL1, CHAT, CHCHD10, CHD4, CHMP2B, CHN2, CHP1, CHRDL1, CHRFAM7A, CHRM1, CHRM2, CHRM3, CHRM4, CHRM5, CHRNA1, CHRNA10, CHRNA2, CHRNA3, CHRNA4, CHRNA5, CHRNA6, CHRNA7, CHRNA9, CHRNB1, CHRNB2, CHRNB3, CHRNB4, CHRND, CHRNE, CHRNG, CIB2
- CLASP1, CLASP2, CLCA2, CLCN2, CLCN3, CLCN4, CLCN5, CLDN1, CLDN10, CLDN11, CLDN12, CLDN14, CLDN15, CLDN16, CLDN17, CLDN18, CLDN19, CLDN2, CLDN20, CLDN22, CLDN23, CLDN24, CLDN25, CLDN3, CLDN34, CLDN4, CLDN5, CLDN6, CLDN7, CLDN8, CLDN9, CLDND1, CLIC4, CLMP, CLN3, CLN8, CLSTN1, CLSTN2, CLSTN3, CLTA, CLTB, CLTC, CLU, CNGB1, CNIH2, CNIH3, CNKSR1, CNKSR2, CNN1, CNN2
- CNN3, CNNM2, CNP, CNR1, CNR2, CNRIP1, CNTN1, CNTN2, CNTN4, CNTN5, CNTN6, CNTNAP1, CNTNAP2, CNTNAP4, COL13A1, COL16A1, COL17A1, COL4A1, COL4A5, COLQ, COMT, COPS4, COPS5, CORO1A, CORO1B, CORO1C, CORO2B, CORT, CPEB1, CPEB2, CPEB3, CPEB4, CPLX1, CPLX2, CPLX3, CPLX4, CPNE3, CPNE4, CPNE6, CPNE7, CPSF2, CPT1C, CRB1, CRB2, CRB3, CREB1, CRELD1, CRH, CRHBP, CRHR1
- CRHR2, CRIPT, CRK, CRKL, CRMP1, CRTAC1, CRYAB, CSF1R, CSK, CSMD2, CSPG4, CSPG5, CSRP1, CSRP2, CTBP1, CTBP2, CTNNA1, CTNNA2, CTNNA3, CTNNB1, CTNND1, CTNND2, CTTN, CTTNBP2, CUL3, CUL5, CUX2, CX3CL1, CX3CR1, CXADR, CXCR4, CYBA, CYFIP1, CYFIP2, CYP46A1, CYTH1, CYTH2, CYTH3, DAAM1, DAB1, DAB2, DAB2IP, DACT1, DAG1, DAGLA, DAO, DAPK1, DAPK3, DARS1, DBH
- DBN1, DBNL, DCAF13, DCC, DCHS2, DCP2, DCTN1, DCTN4, DDB2, DDN, DDR2, DDX6, DENND1A, DES, DGCR8, DGKB, DGKE, DGKI, DGKQ, DGKZ, DHX36, DIAPH3, DIP2A, DISC1, DIXDC1, DKK1, DLC1, DLG1, DLG2, DLG3, DLG4, DLG5, DLGAP1, DLGAP2, DLGAP3, DLGAP4, DLL1, DMD, DMPK, DMTN, DMXL2, DNAJA3, DNAJB1, DNAJC5, DNAJC6, DND1, DNER, DNM1, DNM1L, DNM2
- DNM3, DNMBP, DOC2A, DOC2B, DOCK1, DOCK10, DOCK4, DOCK5, DOCK7, DOK7, DPEP1, DPH1, DPP4, DPYSL3, DPYSL5, DRD1, DRD2, DRD3, DRD4, DRD5, DROSHA, DRP2, DSC1, DSC2, DSC3, DSCAM, DSCAML1, DSG1, DSG2, DSG3, DSG4, DSP, DST, DSTN, DSTYK, DTNA, DTNB, DTNBP1, DUOX2, DUSP22, DUSP3, DVL1, DYNLL2, DYSF, DYTN, ECT2, EDN1, EEA1, EEF1A2, EEF2
- EEF2K, EFNA1, EFNA2, EFNA5, EFNB1, EFNB2, EFNB3, EFR3A, EFS, EGFLAM, EGFR, EGLN1, EGR3, EHD1, EHD3, EHD4, EIF1AX, EIF2AK4, EIF2S1, EIF2S2, EIF3A, EIF3B, EIF3D, EIF3E, EIF3F, EIF3I, EIF3L, EIF4A3, EIF4E, EIF4EBP2, EIF4G1, EIF4G2, EIF5, EIF5A, EIF5B, EIF6, ELAVL1, ELFN1, ELFN2, ELK1, ELL3, ELMO1, ELMOD1, EMB, ENAH, ENG, ENO2, EPB41, EPB41L2, EPB41L3
- EPB41L4B, EPB41L5, EPCAM, EPHA2, EPHA3, EPHA4, EPHA7, EPHB1, EPHB2, EPHB3, EPPK1, EPS15, EPS15L1, EPS8, ERBB2, ERBB4, ERBIN, ERC1, ERC2, ESAM, ESCO2, ETV5, EVL, EVPL, EXOC4, EXT1, EZH2, EZR, F11R, F2R, F2RL1, FAAH, FAAP20, FABP5, FAIM2, FAM107A, FAM171B, FAM81A, FAP, FARP1, FAT1, FAT2, FAT3, FAT4, FBF1, FBLIM1, FBLN7, FBP2, FBXL20, FBXO2
- FBXO41, FBXO45, FCGR2B, FCHO1, FCHO2, FCHSD1, FCHSD2, FER, FER1L5, FERMT1, FERMT2, FERMT3, FES, FGB, FGF12, FGF13, FGF22, FGF7, FGFR1, FGFR2, FGFR3, FGFR4, FGFRL1, FHL1, FHL2, FHL3, FHOD1, FILIP1, FKRP, FLCN, FLII, FLNA, FLNB, FLNC, FLOT1, FLOT2, FLRT1, FLRT2, FLRT3, FLT1, FMN1, FMR1, FN1, FNTA, FOCAD, FOXA2, FRMD4A, FRMD4B, FRMD5, FRMD6
- FRMPD2, FRMPD4, FRRS1L, FRS2, FSCN1, FUS, FXR1, FXR2, FXYD1, FXYD6, FYB1, FYN, FZD1, FZD2, FZD3, FZD4, FZD5, FZD9, G3BP1, GAB1, GABARAP, GABBR1, GABBR2, GABRA1, GABRA2, GABRA3, GABRA4, GABRA5, GABRA6, GABRB1, GABRB2, GABRB3, GABRD, GABRE, GABRG1, GABRG2, GABRG3, GABRP, GABRQ, GABRR1, GABRR2, GABRR3, GAD1, GAD2, GAK, GALR3, GAP43, GDF2, GDI1, GDI2
- GDNF, GET1, GFAP, GFRAL, GGCX, GHRH, GHRL, GHSR, GID8, GIPC1, GIT1, GIT2, GJA1, GJA10, GJA3, GJA4, GJA5, GJA8, GJA9, GJB1, GJB2, GJB3, GJB4, GJB5, GJB6, GJB7, GJC1, GJC2, GJC3, GJD2, GJD3, GJD4, GJE1, GLRA1, GLRA2, GLRA3, GLRB, GLS, GNA11, GNA12, GNA13, GNA15, GNAI2, GNAO1, GNAQ, GNAT2, GNAZ, GNB1, GNB2, GNB4
- GNB5, GNG12, GNG13, GNG2, GNG3, GNG4, GNG7, GNPAT, GNRH1, GOPC, GOT1, GPBAR1, GPC1, GPC2, GPC4, GPC6, GPER1, GPHN, GPM6A, GPM6B, GPR142, GPR143, GPR151, GPR158, GPR176, GPR179, GPR37, GPR50, GPRASP3, GPRIN3, GPSM2, GRAP, GRB2, GRB7, GREM1, GRHL1, GRHL2, GRIA1, GRIA2, GRIA3, GRIA4, GRID1, GRID2, GRID2IP, GRIK1, GRIK2, GRIK3, GRIK4, GRIK5, GRIN1
- GRIN2A, GRIN2B, GRIN2C, GRIN2D, GRIN3A, GRIN3B, GRIP1, GRIP2, GRIPAP1, GRK2, GRK3, GRM1, GRM2, GRM3, GRM4, GRM5, GRM6, GRM7, GRM8, GRN, GSG1L, GSK3A, GSK3B, GSN, GTF2F1, GUCY1A1, GUCY1B1, HACD3, HAP1, HAPLN1, HAPLN2, HAPLN3, HAPLN4, HAVCR2, HCAR2, HCAR3, HCK, HCN1, HCRT, HCRTR1, HCRTR2, HDAC6, HDAC7, HEG1, HEPACAM, HIP1, HIP1R, HIPK1, HMCN1, HMCN2
- HMGA1, HMGCR, HNRNPA0, HNRNPA1, HNRNPD, HNRNPF, HNRNPK, HNRNPL, HNRNPLL, HNRNPM, HNRNPUL1, HNRNPUL2, HOMER1, HOMER2, HOMER3, HOPX, HOXC5, HOXD4, HPCA, HPN, HRAS, HRG, HRH1, HRH2, HRH3, HRH4, HSP90B1, HSPA1A, HSPA1B, HSPA5, HSPA8, HSPA9, HSPB1, HSPG2, HTR1A, HTR1B, HTR1D, HTR1E, HTR1F, HTR2A, HTR2B, HTR2C, HTR3A, HTR3B, HTR3C, HTR3D, HTR3E, HTR4, HTR5A, HTR6
- HTR7, HTT, HYOU1, ICA1, ICAM1, ICAM5, IFI30, IGF1, IGF1R, IGF2BP1, IGF2R, IGSF11, IGSF21, IGSF5, IGSF8, IGSF9, IGSF9B, IKBKB, IL10, IL10RA, IL16, IL17A, IL1B, IL1RAP, IL1RAPL1, IL1RAPL2, IL1RL1, IL31RA, ILDR1, ILDR2, ILK, INA, INAVA, INPP4A, INS, INSR, INSYN1, INSYN2A, IP6K2, IQCJ-SCHIP1, IQGAP1, IQGAP3, IQSEC1, IQSEC2, IQSEC3, IRF2, IRX3, ITGA1, ITGA11, ITGA2
- ITGA2B, ITGA3, ITGA4, ITGA5, ITGA6, ITGA8, ITGAM, ITGAV, ITGB1, ITGB1BP1, ITGB2, ITGB3, ITGB4, ITGB5, ITGB6, ITGB7, ITGB8, ITGBL1, ITK, ITPKA, ITPR1, ITPR3, ITSN1, ITSN2, JAG1, JAK1, JAK2, JAM2, JAM3, JAML, JCAD, JPH3, JPH4, JUP, KALRN, KAT2A, KAZN, KCMF1, KCNA1, KCNA2, KCNA4, KCNA5, KCNA6, KCNAB2, KCNB1, KCNC1, KCNC2, KCNC3, KCNC4, KCND1
- KCND2, KCND3, KCNH1, KCNIP1, KCNIP2, KCNJ10, KCNJ2, KCNJ3, KCNJ4, KCNJ8, KCNJ9, KCNK1, KCNK13, KCNK2, KCNK3, KCNK9, KCNMA1, KCNMB1, KCNMB4, KCNN1, KCNN2, KCNQ2, KCNQ3, KCNQ5, KCTD12, KCTD13, KCTD16, KCTD8, KDF1, KDR, KIAA1210, KIF17, KIF1A, KIF1B, KIF21A, KIF23, KIF2C, KIF3B, KIF5A, KIF5B, KIF5C, KIFAP3, KIFC3, KIRREL1, KIRREL2, KIRREL3, KIT, KLF11, KLHL17, KLHL24
- KLK8, KMO, KMT2A, KPNA1, KPRP, KPTN, KRAS, KRIT1, KRT18, KRT8, KY, L1CAM, LAMA1, LAMA2, LAMA3, LAMA5, LAMB2, LAMC1, LAMP1, LAMP5, LAMTOR2, LAMTOR3, LAP3, LARGE1, LASP1, LAT, LATS1, LAYN, LCK, LCP1, LCP2, LDB1, LDB3, LGI1, LGI2, LGI3, LGMN, LHFPL4, LILRB2, LIM2, LIMA1, LIMCH1, LIMD1, LIMK1, LIMS1, LIMS2, LIN7A, LIN7B, LIN7C, LINGO2
- LINGO4, LLGL1, LLGL2, LMLN, LMO7, LMX1A, LNX1, LPAR1, LPAR2, LPAR3, LPP, LPXN, LRFN1, LRFN2, LRFN3, LRFN4, LRFN5, LRIT1, LRIT3, LRP1, LRP4, LRP6, LRP8, LRRC15, LRRC24, LRRC4, LRRC4B, LRRC4C, LRRC7, LRRK2, LRRN1, LRRN3, LRRTM1, LRRTM2, LRRTM3, LRRTM4, LRTM2, LSR, LUZP1, LY6E, LY6G6D, LY6H, LY6S, LYN, LYNX1, LYPD1, LYPD6, LZTS1, LZTS3, MACF1
- MACO1, MAF1, MAGEE1, MAGI1, MAGI2, MAGI3, MAP1A, MAP1B, MAP1LC3A, MAP1S, MAP2K1, MAP2K2, MAP3K1, MAP4K4, MAPK1, MAPK14, MAPK15, MAPK3, MAPK8, MAPK8IP1, MAPK8IP2, MAPK9, MAPRE1, MAPRE2, MAPRE3, MAPT, MARCKS, MARK1, MARVELD2, MARVELD3, MBP, MCAM, MCMBP, MCTP1, MCTP2, MDC1, MDGA1, MDM2, MECP2, MEF2B, MEF2C, MESD, MET, METTL5, MFAP3L, MFF, MIB1, MICAL1, MICALL1, MICALL2
- MICU3, MINK1, MIOS, MIP, MISP, MKLN1, MLC1, MLF2, MLKL, MME, MMP14, MOB4, MPDZ, MPP1, MPP2, MPP3, MPP4, MPP7, MPRIP, MPST, MPZ, MPZL1, MRC2, MRPL46, MRPS18B, MRTFB, MSN, MT3, MTDH, MTMR2, MTNR1B, MTSS1, MUSK, MX1, MX2, MXRA8, MYADM, MYCBP2, MYCBPAP, MYH1, MYH10, MYH2, MYH9, MYL7, MYLK, MYLK2, MYLK3, MYO1C, MYO1E, MYO5C
- MYO7A, MYO9A, MYO9B, MYOC, MYOF, MYOT, MYRIP, MYZAP, NACC1, NAE1, NALCN, NAMPT, NAPA, NAPB, NAPEPLD, NCAM2, NCAN, NCAPH2, NCDN, NCK1, NCK2, NCKAP1, NCKIPSD, NCS1, NCSTN, NDE1, NDEL1, NDFIP1, NDRG1, NDUFS7, NECAB2, NECAP1, NECTIN1, NECTIN2, NECTIN3, NECTIN4, NEDD4, NEDD4L, NEDD8, NEDD9, NEFH, NEFL, NEFM, NEGR1, NEO1, NETO1, NETO2, NEU1, NEURL1, NEUROD2
- NEXN, NF1, NF2, NFASC, NFATC4, NFIA, NGEF, NGF, NGFR, NHERF2, NHERF4, NHS, NIBAN2, NINJ1, NIPSNAP1, NLGN1, NLGN2, NLGN3, NLGN4X, NLGN4Y, NME2, NMNAT2, NMU, NOG, NOS1, NOS1AP, NOTCH1, NOX1, NOX4, NPAS4, NPBWR1, NPFF, NPHP1, NPHP4, NPHS1, NPHS2, NPM1, NPPA, NPR2, NPS, NPTN, NPTX1, NPTX2, NPTXR, NPY, NPY2R, NPY5R, NQO1, NR1D1, NR1H4
- NR2E1, NR3C1, NRAP, NRCAM, NRG1, NRG3, NRGN, NRN1, NRP1, NRP2, NRXN1, NRXN2, NRXN3, NSF, NSG1, NSG2, NSMF, NTF3, NTF4, NTN1, NTNG1, NTNG2, NTRK1, NTRK2, NTRK3, NTS, NTSR1, NUDT3, NUDT9, NUFIP1, NUMB, NUMBL, NWD2, NXPH1, NXPH4, OBSL1, OCEL1, OCLN, OGT, OLFM1, OLFM2, OLFM3, OMP, OPALIN, OPHN1, OPRD1, OPRK1, OPRL1, OPRM1, OSBP
- OSBPL2, OTOF, OXT, P2RX1, P2RX2, P2RX3, P2RX4, P2RX5, P2RX6, P2RX7, P2RY1, P4HB, PABPC1, PACSIN1, PACSIN2, PAFAH1B1, PAIP2, PAK1, PAK2, PAK3, PAK4, PAK5, PAK6, PALLD, PALM, PALMD, PALS1, PALS2, PANX1, PANX3, PARD3, PARD3B, PARD6A, PARD6B, PARD6G, PARK7, PARN, PARVA, PARVB, PARVG, PATJ, PCBP1, PCBP2, PCDH1, PCDH10, PCDH12, PCDH15, PCDH17, PCDH7, PCDH8
- PCDH9, PCDHA10, PCDHB10, PCDHB11, PCDHB13, PCDHB14, PCDHB16, PCDHB2, PCDHB3, PCDHB4, PCDHB5, PCDHB6, PCDHB9, PCDHGA12, PCDHGC3, PCDHGC4, PCDHGC5, PCLO, PDCD6IP, PDE10A, PDE2A, PDE4B, PDE7B, PDE9A, PDGFRA, PDGFRB, PDIA3, PDLIM1, PDLIM2, PDLIM3, PDLIM4, PDLIM5, PDLIM7, PDPK1, PDPN, PDXP, PDYN, PDZD11, PDZD2, PDZRN3, PEAK1, PEAK3, PECAM1, PENK, PER2, PERP, PFN1, PFN2, PGM5, PGRMC1
- PGRMC2, PHACTR1, PHAF1, PHF24, PHLDB2, PI4K2A, PI4KA, PIANP, PIAS1, PIAS3, PICALM, PICK1, PIK3C3, PIK3CA, PIK3R1, PIK3R2, PIN1, PINK1, PIP5K1A, PIP5K1C, PJA2, PKD2, PKHD1, PKN2, PKP1, PKP2, PKP3, PKP4, PLAA, PLAT, PLAU, PLAUR, PLCB1, PLCB3, PLCL1, PLCL2, PLCXD3, PLD1, PLD2, PLEC, PLEKHA5, PLEKHA7, PLEKHG4B, PLEKHG5, PLEKHG6, PLG, PLK2, PLP1, PLPP3, PLPPR4
- PLS3, PLXDC1, PLXNA1, PLXNA2, PLXNA3, PLXNA4, PLXNB1, PLXNB2, PLXNB3, PLXNC1, PLXND1, PMCH, PMCHL1, PMCHL2, PMP22, PNISR, PNKD, PNN, PNOC, PODXL, POF1B, POLDIP2, POPDC1, PORCN, POSTN, POTEE, POTEF, POTEI, POTEJ, POTEKP, POU4F1, PPA2, PPFIA1, PPFIA2, PPFIA3, PPFIA4, PPFIBP1, PPFIBP2, PPIA, PPIB, PPL, PPM1F, PPM1H, PPP1CA, PPP1CB, PPP1CC, PPP1R12A, PPP1R13L, PPP1R9A, PPP1R9B
- PPP2CA, PPP2R1A, PPP2R2A, PPP3CA, PPP3CB, PPP3CC, PPP3R1, PPT1, PRAF2, PRAG1, PREPL, PRICKLE1, PRICKLE2, PRICKLE4, PRIMA1, PRKACA, PRKAR1A, PRKAR1B, PRKAR2A, PRKAR2B, PRKCA, PRKCB, PRKCD, PRKCE, PRKCG, PRKCH, PRKCI, PRKCZ, PRKD1, PRKN, PRMT8, PRNP, PROCR, PRR12, PRR7, PRRT1, PRRT2, PRSS12, PRTN3, PRUNE1, PRUNE2, PRX, PSCA, PSD, PSD2, PSD3, PSEN1, PSEN2, PSENEN, PTCH1
- PTCHD1, PTEN, PTK2, PTK2B, PTK7, PTN, PTPN1, PTPN12, PTPN13, PTPN23, PTPN5, PTPN6, PTPRA, PTPRC, PTPRD, PTPRF, PTPRJ, PTPRK, PTPRM, PTPRN, PTPRN2, PTPRO, PTPRR, PTPRS, PTPRU, PTPRZ1, PUF60, PUM2, PURA, PURG, PVALB, PVR, PXK, PXN, PYM1, QKI, RAB10, RAB11A, RAB11B, RAB11FIP3, RAB12, RAB13, RAB17, RAB21, RAB23, RAB26, RAB27B, RAB29, RAB33B, RAB39B
- RAB3A, RAB3B, RAB3C, RAB3D, RAB3GAP1, RAB3GAP2, RAB40A, RAB40AL, RAB40B, RAB40C, RAB4A, RAB5A, RAB5B, RAB7A, RAB8A, RAB8B, RABAC1, RABEP1, RABGEF1, RAC1, RAC2, RAC3, RAD51, RAD51C, RAI14, RALA, RAMP2, RANBP6, RANGRF, RAP1A, RAP1B, RAP1BL, RAP2A, RAP2B, RAP2C, RAPGEF1, RAPGEF2, RAPGEF4, RAPSN, RARA, RASD2, RASGRF1, RASGRF2, RASGRP2, RASIP1, RCC2, RDX, RELA, RELB, RELN
- RER1, REST, RETN, REXO2, RGS10, RGS12, RGS14, RGS17, RGS4, RGS7, RGS7BP, RGS8, RGS9, RHEB, RHO, RHOA, RHOB, RHOC, RHOD, RHOG, RHOU, RIC3, RIGI, RIMBP2, RIMBP3, RIMBP3B, RIMBP3C, RIMS1, RIMS2, RIMS3, RIMS4, RIT2, RMDN3, RND1, RND3, RNF10, RNF112, RNF167, RNF220, RNF7, ROBO2, ROCK1, ROCK2, ROGDI, ROR1, RPGRIP1L, RPH3A, RPH3AL, RPL10A, RPL12
- RPL13, RPL13A, RPL14, RPL15, RPL18, RPL18A, RPL19, RPL21, RPL22, RPL23, RPL24, RPL27, RPL27A, RPL28, RPL3, RPL30, RPL31, RPL34, RPL35A, RPL36, RPL37, RPL37A, RPL38, RPL4, RPL5, RPL6, RPL7, RPL7A, RPL8, RPL9P8, RPLP0, RPLP1, RPLP2, RPS10, RPS11, RPS13, RPS14, RPS15, RPS16, RPS17, RPS18, RPS19, RPS2, RPS20, RPS21, RPS23, RPS25, RPS26, RPS27, RPS27A
- RPS28, RPS29, RPS3, RPS3A, RPS4X, RPS5, RPS6, RPS6KA1, RPS6KA2, RPS6KA3, RPS6KA4, RPS6KA5, RPS6KB1, RPS7, RPS8, RPS9, RRAS, RRAS2, RRP7A, RS1, RSC1A1, RSU1, RTN1, RTN2, RTN3, RTN4, RTN4R, RTN4RL1, RTN4RL2, RUFY3, RUSC1, RYK, S100A10, S100A11, S100A7, S100B, S1PR1, S1PR2, S1PR3, S1PR4, S1PR5, SACM1L, SAMD14, SAMD4A, SAPCD2, SARM1, SCAMP1, SCAMP5, SCARB2, SCARF2
- SCGN, SCHIP1, SCIN, SCN10A, SCN1A, SCN1B, SCN2B, SCN4B, SCN5A, SCN8A, SCN9A, SCRIB, SCRN1, SCT, SCTR, SDC4, SDCBP, SDCCAG8, SDF4, SDK1, SDK2, SEMA3A, SEMA3E, SEMA3F, SEMA4A, SEMA4B, SEMA4C, SEMA4D, SEMA4F, SEMA7A, SENP1, SENP5, SENP7, SEPTIN1, SEPTIN11, SEPTIN2, SEPTIN3, SEPTIN4, SEPTIN5, SEPTIN6, SEPTIN8, SERPINE2, SETD5, SEZ6, SEZ6L, SEZ6L2, SFRP1, SGCA, SGIP1, SGSM3
- SH2D5, SH3BP1, SH3GL1, SH3GL2, SH3GL3, SH3KBP1, SH3PXD2A, SH3PXD2B, SHANK1, SHANK2, SHANK3, SHARPIN, SHC1, SHC4, SHISA6, SHISA7, SHISA8, SHISA9, SHROOM1, SHROOM2, SHROOM3, SHROOM4, SIGMAR1, SIPA1L1, SIPA1L2, SIPA1L3, SIRT2, SIX1, SIX4, SKAP1, SLC12A2, SLC12A4, SLC12A5, SLC12A6, SLC12A7, SLC16A1, SLC16A10, SLC16A7, SLC17A5, SLC17A6, SLC17A7, SLC17A8, SLC18A1, SLC18A2, SLC18A3, SLC18B1, SLC1A1, SLC1A2, SLC1A3, SLC1A4
- SLC1A6, SLC1A7, SLC22A1, SLC22A2, SLC22A3, SLC24A1, SLC24A2, SLC25A46, SLC29A1, SLC29A4, SLC2A1, SLC2A11, SLC2A13, SLC2A2, SLC2A4, SLC2A8, SLC30A1, SLC30A10, SLC30A3, SLC31A1, SLC32A1, SLC35D3, SLC35F1, SLC35G2, SLC38A1, SLC38A2, SLC38A6, SLC39A3, SLC39A9, SLC3A2, SLC40A1, SLC4A10, SLC4A2, SLC4A8, SLC5A7, SLC6A1, SLC6A11, SLC6A12, SLC6A13, SLC6A17, SLC6A2, SLC6A3, SLC6A4, SLC6A5, SLC6A6, SLC6A7, SLC6A9, SLC7A10, SLC7A11, SLC7A2
- SLC8A1, SLC8A2, SLC8A3, SLC9A1, SLC9A5, SLC9B2, SLIT1, SLITRK1, SLITRK2, SLITRK3, SLITRK4, SLITRK5, SLITRK6, SLK, SLURP2, SMAD3, SMAD7, SMAGP, SMC5, SMCR8, SMPX, SNAI1, SNAI2, SNAP23, SNAP25, SNAP29, SNAP47, SNAP91, SNAPIN, SNCA, SNCAIP, SNCB, SNCG, SNPH, SNTA1, SNTB1, SNTB2, SNX14, SNX27, SNX4, SNX6, SNX9, SORBS1, SORBS2, SORBS3, SORCS2, SORCS3, SORT1, SOS1, SPARC
- SPARCL1, SPART, SPATA13, SPECC1L, SPG11, SPHK1, SPOCK1, SPOCK2, SPRY4, SPTA1, SPTAN1, SPTB, SPTBN1, SPTBN2, SPTBN4, SPTBN5, SQSTM1, SRC, SRCIN1, SRF, SRGAP1, SRGAP2, SRGAP2B, SRGAP2C, SRGAP3, SRP68, SRPK2, SRPX2, SRSF10, SSH1, SSH2, SSPN, SST, SSX2IP, ST8SIA2, STAC3, STARD10, STARD8, STAT3, STAU1, STAU2, STEAP1, STK38, STON1, STON2, STRN, STRN3, STRN4, STX10, STX11
- STX12, STX16, STX19, STX1A, STX1B, STX2, STX3, STX4, STX6, STX7, STXBP1, STXBP2, STXBP3, STXBP5, STXBP6, SUMO1, SUMO2, SUSD4, SV2A, SV2B, SV2C, SVEP1, SVIL, SVOP, SWAP70, SYAP1, SYBU, SYDE1, SYDE2, SYMPK, SYN1, SYN2, SYN3, SYNC, SYNDIG1, SYNE1, SYNE2, SYNGAP1, SYNGR1, SYNGR2, SYNGR3, SYNGR4, SYNJ1, SYNJ2, SYNM, SYNPO, SYNPO2, SYNPR, SYP, SYPL1
- SYPL2, SYT1, SYT10, SYT11, SYT12, SYT13, SYT17, SYT2, SYT3, SYT4, SYT5, SYT6, SYT7, SYT8, SYT9, TAC1, TACR1, TACR2, TADA1, TAFA4, TAGLN3, TAMALIN, TANC1, TANC2, TAOK2, TBC1D2, TBC1D24, TBCD, TBX5, TCAF2, TCHP, TDRD1, TDRD5, TEK, TENM2, TENM4, TES, TESK2, TEX14, TFRC, TGFB1, TGFB1I1, TGFB2, TGFB3, TGFBR1, TGM2, TH, THBS1, THBS2, THEMIS
- THSD1, THY1, TIAM1, TIAM2, TJAP1, TJP1, TJP2, TJP3, TLE2, TLN1, TLN2, TLR2, TM4SF20, TMED9, TMEM108, TMEM114, TMEM163, TMEM204, TMEM230, TMEM240, TMEM25, TMEM47, TMEM65, TMIGD1, TMOD2, TMOD3, TMUB1, TNC, TNF, TNFSF13B, TNIK, TNK2, TNKS1BP1, TNN, TNR, TNS1, TNS2, TNS3, TNS4, TOR1A, TP53BP2, TP73, TPBG, TPGS1, TPM4, TPPP, TPRG1L, TRAF4, TRAF6, TRAPPC4
- TREM2, TRIM15, TRIM29, TRIM47, TRIM9, TRIO, TRIOBP, TRIP4, TRIP6, TRPC4, TRPC5, TRPC6, TRPV1, TRPV4, TSC1, TSC2, TSC22D4, TSHZ3, TSNARE1, TSPAN1, TSPAN15, TSPAN33, TSPAN4, TSPAN9, TSPOAP1, TTYH1, TUBA1A, TUBB, TUBB2B, TULP1, TWF1, TYROBP, UBA1, UBE2I, UBE2M, UBE3A, UBE3B, UBN1, UBOX5, UCN, UCN3, UGT8, UNC119, UNC13A, UNC13B, UNC13C, UNC5C, USH1C, USH2A, USP14
- USP33, USP46, USP5, USP50, USP53, USP6, USP8, UTRN, UTS2, VAC14, VAMP1, VAMP2, VAMP3, VAMP4, VAMP5, VAMP7, VANGL2, VAPA, VAPB, VASP, VAV1, VCAN, VCL, VCP, VDAC1, VDAC3, VDR, VEGFA, VEZT, VGF, VIM, VLDLR, VMP1, VPS13A, VPS16, VPS18, VPS26B, VPS35, VPS45, VPS52, VPS54, VSIG10, VSIG10L2, VSTM5, VTI1A, VTI1B, VWC2, VWC2L, WAS, WASF1
- WASF2, WASF3, WASL, WDFY1, WDPCP, WDR1, WFS1, WHAMM, WHRN, WNK3, WNK4, WNT11, WNT3A, WNT4, WNT5A, WNT7A, WNT7B, WTIP, WWP1, WWTR1, XIRP1, XIRP2, YAP1, YBX1, YBX3, YES1, YTHDF1, YWHAB, YWHAE, YWHAG, YWHAH, YWHAQ, YWHAZ, ZAP70, ZC4H2, ZDHHC12, ZDHHC15, ZDHHC17, ZDHHC2, ZDHHC3, ZDHHC5, ZDHHC8, ZFYVE21, ZMYND19, ZMYND8, ZNF185, ZNF365, ZNF703, ZNF804A, ZNRF1
- ZNRF2, ZYX

Category: junction